15 reactions in ModelSEED biochemistry, ordered through shared intermediates.

1. rxn00117 | ATP:UDP phosphotransferase | ATP + UDP <=> ADP + UTP | EC 2.7.4.6; dG'0 -0.0 +/- 0.1 kcal/mol (openTECR)
2. rxn00412 | UTP:L-glutamine amido-ligase (ADP-forming) | H2O + ATP + L-Glutamine + UTP <=> ADP + Phosphate + L-Glutamate + CTP + 2 H+ | EC 6.3.4.2; dG'0 -5.6 +/- 0.7 kcal/mol (eQuilibrator)
3. rxn00414 | hydrogen-carbonate:L-glutamine amido-ligase (ADP-forming, carbamate-phosphorylating) | H2O + 2 ATP + L-Glutamine + H2CO3 <=> 2 ADP + Phosphate + L-Glutamate + 2 H+ + Carbamoylphosphate | EC 6.3.5.5; dG'0 -4.0 +/- 2.0 kcal/mol (dGPredictor)
4. rxn01018 | carbamoyl-phosphate:L-aspartate carbamoyltransferase | L-Aspartate + Carbamoylphosphate <=> Phosphate + H+ + N-Carbamoyl-L-aspartate | EC 2.1.3.2; dG'0 -5.2 +/- 0.0 kcal/mol (openTECR)
5. rxn01465 | (S)-dihydroorotate amidohydrolase | H2O + S-Dihydroorotate <=> H+ + N-Carbamoyl-L-aspartate | EC 3.5.2.3; dG'0 -1.1 +/- 0.5 kcal/mol (openTECR)
6. rxn00710 | orotidine-5'-phosphate carboxy-lyase (UMP-forming) | H+ + Orotidylic acid => CO2 + UMP | EC 4.1.1.23
7. rxn00119 | ATP:UMP phosphotransferase | ATP + UMP <=> ADP + UDP | EC 2.7.4.14, 2.7.4.22, 2.7.4.4; dG'0 -0.5 +/- 1.5 kcal/mol (dGPredictor)
8. rxn01362 | Orotidine-5'-phosphate:diphosphate phospho-alpha-D-ribosyl-transferase | PPi + Orotidylic acid <=> PRPP + Orotate | EC 2.4.2.10; dG'0 -1.3 +/- 0.6 kcal/mol (openTECR)
9. rxn36696 | (S)-dihydroorotate:quinone oxidoreductase | S-Dihydroorotate + Vitamin K1 <=> Orotate + Phytonadiol | EC 1.3.5.2
10. rxn36697 | (S)-dihydroorotate:quinone oxidoreductase | S-Dihydroorotate + 2-Demethylmenaquinone 8 <=> Orotate + 2-Demethylmenaquinol 8 | EC 1.3.5.2
11. rxn08335 | (S)-dihydroorotate:quinone oxidoreductase | S-Dihydroorotate + Ubiquinone-8 => Orotate + Ubiquinol-8 | EC 1.3.3.1, 1.3.5.2
12. rxn19489 | (S)-dihydroorotate:quinone oxidoreductase | S-Dihydroorotate + ETR-Quinones <=> Orotate + ETR-Quinols | EC 1.3.5.2
13. rxn36698 | (S)-dihydroorotate:quinone oxidoreductase | S-Dihydroorotate + Ubiquinone-9 => Orotate + ubiquinol(9) | EC 1.3.5.2
14. rxn36699 | (S)-dihydroorotate:quinone oxidoreductase | S-Dihydroorotate + Ubidecarenone => Orotate + ubiquinol(10) | EC 1.3.5.2
15. rxn46468 | unnamed reaction | Phosphate + H+ => L-Aspartate + Carbamoylphosphate | EC 2.1.3.2

The MetaCyc pathway above is superpathway of pyrimidine ribonucleotides de novo biosynthesis.
Classes: Pyrimidine Ribonucleotide De Novo Biosynthesis; Pyrimidine Deoxyribonucleotide De Novo Biosynthesis; Pyrimidine Nucleotide De Novo Biosynthesis; 2'-Deoxyribonucleotide Biosynthesis; Pyrimidine Nucleotide Biosynthesis; Nucleoside and Nucleotide Biosynthesis
Contained in: superpathway of pyrimidine deoxyribonucleotides de novo biosynthesis; superpathway of histidine, purine, and pyrimidine biosynthesis
Contains: UMP biosynthesis I; UTP and CTP de novo biosynthesis